Reaction: NADH (MNXM10) + acetyl-CoA (MNXM1104266) + H(+) (MNXM1) = CoA (MNXM727276) + acetaldehyde (MNXM75) + NAD(+) (MNXM8)
Mass and charge balanced.

The same reaction in each source database:
- BiGG: Acetyl-CoA + H+ + Nicotinamide adenine dinucleotide - reduced = Acetaldehyde + Coenzyme A + Nicotinamide adenine dinucleotide
- KEGG: Acetaldehyde + CoA + NAD+ <=> Acetyl-CoA + NADH + H+
- MetaCyc: acetaldehyde + coenzyme A + NAD+ <=> acetyl-CoA + NADH + H+
- Rhea: acetaldehyde + NAD(+) + CoA = acetyl-CoA + NADH + H(+)
- SABIO-RK: NAD+ + Coenzyme A + Acetaldehyde = NADH + H+ + Acetyl-CoA
- ModelSEED: NAD + CoA + Acetaldehyde = NADH + Acetyl-CoA + H+
- VMH: Nicotinamide adenine dinucleotide + Coenzyme A + Acetaldehyde => h + Nicotinamide adenine dinucleotide - reduced + Acetyl-CoA

Names: Acetaldehyde dehydrogenase (acetylating); Acetaldehyde dehydrogenase (acetylating), chloroplast; acetaldehyde:NAD+ oxidoreductase (CoA-acetylating); ADA; DmpF; R00228; acetaldehyde dehydrogenase (acetylating); acylating acetaldehyde dehyrogenase; alcohol dehydrogenase / acetaldehyde dehydrogenase; aldehyde dehydrogenase (acylating); ACETALD-DEHYDROG-RXN.d; rxn129_v; rxn129_r; butanal dehydrogenase
EC numbers: 1.2.1.10 (acetaldehyde dehydrogenase (acetylating)); 1.2.1.57 (butanal dehydrogenase)
Source identifiers: BiGG ACALD, BiGG ACALDh, KEGG R00228, MetaCyc ACETALD-DEHYDROG-RXN, Rhea 23288, SABIO-RK 163, ModelSEED rxn00171, ModelSEED rxn27656, ModelSEED rxn32710, ModelSEED rxn32711, VMH ACALD, VMH ACALDi
MetaNetX MNXR190509
